Curated chemical-gene interactions, Comparative Toxicogenomics Database
Organism: Mus musculus

The compound results in increased expression of protein:
- Cyp1a1, Trp53 (PMID 22120587)

The compound results in increased expression of mRNA:
- Cyp1a1 (PMID 22120587)

Interactions in context:
- the compound promotes the reaction [Benzo(a)pyrene results in increased expression of TRP53 protein] (PMID 22120587)

Compound: naphthacene (MeSH C487736)
